Slc2a4: innate immunity interactions
Curated in InnateDB. Organism: Mus musculus.

- Daxx interacts with Slc2a4 (physical association). coimmunoprecipitation, fibroblast, embryonic fibroblast cell line, PMID 18932217; affinity chromatography technology, PMID 18932217
- Slc2a4 interacts with Mapk8 (physical association). coimmunoprecipitation, fibroblast, embryonic fibroblast cell line, PMID 18932217; affinity chromatography technology, PMID 18932217